UBXN4 (Homo sapiens): relations recorded in Comparative Toxicogenomics Database
Pathway Commons computed the links between genes from records about chemicals. Many just mean that two genes share a chemical or a treatment in the cited papers.

UBXN4 has its state changed by OGA.
UBXN4 is affected by 4,4'-sulfonyldiphenol [PMID 31601247, 34186270]; Bisphenol B [PMID 34186270]; FR900359 [PMID 37730182]; Resveratrol [PMID 23557933]; Selenium [PMID 19244175]; Vitamin E [PMID 19244175]; aristolochic acid A [PMID 33212167]; benzo[a]pyrene [PMID 27901495, 28329817]; bisphenol A [PMID 34186270]; bortezomib [PMID 20977926]; butanal [PMID 30002397]; caffeine [PMID 35688186]; cobalt dichloride [PMID 19376846]; copper(II) sulfate [PMID 19549813, 19789285]; cyclosporin A [PMID 20106945]; dicrotophos [PMID 28302478]; enzyme inhibitor [PMID 23301498]; heptanal [PMID 30002397]; hexanal [PMID 30002397]; hydralazine [PMID 17183730]; ivermectin [PMID 32959892]; nonanal [PMID 30002397]; octanal [PMID 30002397]; paracetamol [PMID 26690555]; pentanal [PMID 30002397].
UBXN4 is affected by propanal [PMID 30002397]; rigosertib [PMID 22351695]; rotenone [PMID 29955902]; testosterone enanthate [PMID 17440010]; torcetrapib [PMID 23228038]; trichostatin A [PMID 28542535]; valproic acid [PMID 17183730, 17292431, 23179753, 25979313]; vorinostat [PMID 27188386].